Ortholog: vesicle transport protein GOT1
KEGG ortholog K26683
Symbol: GOLT1, GOT1

[Functional classification]
KEGG Orthology (KO) > Brite Hierarchies > Protein families: genetic information processing > Membrane trafficking
Membrane trafficking > Endoplasmic reticulum (ER) - Golgi transport > Others > Others

[Genes in model organisms]
Homo sapiens (human): GOLT1A, GOLT1B
Mus musculus (house mouse): Golt1b, Golt1a
Drosophila melanogaster (fruit fly): CG32576
Caenorhabditis elegans (nematode): eas-1
Saccharomyces cerevisiae (budding yeast): GOT1
Arabidopsis thaliana (thale cress): AT1G05785, AT3G49420, AT5G01430
Rattus norvegicus (rat): Golt1b, Golt1a
Danio rerio (zebrafish): golt1a, golt1ba, golt1bb
Oryza sativa japonica (Japanese rice): 107276974, 4329905, 4332016, 9271603

[Cross-references]
COG: COG5210

[References]
Conchon S et al. Got1p and Sft2p: membrane proteins involved in traffic to the Golgi complex. EMBO J 18:3934-46 (1999) doi:10.1093/emboj/18.14.3934
